# KCNQ4
Organism: Homo sapiens
Protein name: Potassium voltage-gated channel subfamily KQT member 4

Ligands in cell-cell communication lists:
- Calcium: listed by MetaLinksDB; metabolite activation; score 986
- Leukotriene D4: listed by MEBOCOST; metabolite channel